Mitochondrial Inner Membrane K+/H+ and Ca2+/H+ Exchanger (LetM1)
Organism: Homo sapiens
Source: TCDB, family

Members (3):
- LETM1, LETM2, LETMD1